A drug group

[Class]
  Metabolizing enzyme substrate
  DG01642  CYP2C9 substrate
  DG01639  CYP2C19 substrate
  DG01644  CYP2D6 substrate
  DG01633  CYP3A/CYP3A4 substrate
  DG02913  CYP3A4 substrate

The drug group described above: Nirogacestat
KEGG drug group DG03016

[Members]
  D10960  Nirogacestat (USAN/INN)
  D11453  Nirogacestat hydrobromide (USAN)  <US>

[Comment]
  ATC code: L01XX81
